Organism: Homo sapiens

Receptors in cell-cell communication lists:
- CD8A+CD8B: listed by CellChatDB (via LIANA), CellChatDB v2, CellPhoneDB (via LIANA), CellPhoneDB v5, Cellinker (via LIANA), LIANA consensus, OmniPath ligrecextra; [this ligand] signalling; cell-cell contact; receptor-receptor; PMID 25427562

Ligand: LCK
Protein name: Tyrosine-protein kinase Lck